# 4-[(Hydroxymethyl)nitrosoamino]-1-(3-pyridinyl)-1-butanone <=> 4-(Nitrosoamino)-1-(3-pyridinyl)-1-butanone + Formaldehyde
KEGG reaction R09431

## Equation
4-[(Hydroxymethyl)nitrosoamino]-1-(3-pyridinyl)-1-butanone <=> 4-(Nitrosoamino)-1-(3-pyridinyl)-1-butanone + Formaldehyde

## Compounds
  Formaldehyde (C00067, CH2O)
  4-[(Hydroxymethyl)nitrosoamino]-1-(3-pyridinyl)-1-butanone (C19563, C10H13N3O3)
  4-(Nitrosoamino)-1-(3-pyridinyl)-1-butanone (C19564, C9H11N3O2)

## Substrate-product pairs
  4-[(Hydroxymethyl)nitrosoamino]-1-(3-pyridinyl)-1-butanone / 4-(Nitrosoamino)-1-(3-pyridinyl)-1-butanone (RC02533)
  Formaldehyde / 4-[(Hydroxymethyl)nitrosoamino]-1-(3-pyridinyl)-1-butanone (RC02549)

## Pathways
  Metabolism of xenobiotics by cytochrome P450 (map00980)

## Comment
  spontaneous
